2,4-Dichlorophenoxyacetic Acid (part 1 of 2)
Rattus norvegicus, Comparative Toxicogenomics Database, MeSH D015084

2,4-Dichlorophenoxyacetic Acid results in increased expression of protein:
- Il18, Il1b, Il6, Nlrp3, Pycard, Sqstm1, Tnf (PMID 34464015)
- Casp3, Casp8, Fadd, Fas, Faslg (PMID 36214342)
- Th (PMID 16931444)

2,4-Dichlorophenoxyacetic Acid results in increased expression of mRNA:
- Il18, Il1b, Nlrp3, Sqstm1 (PMID 34464015)
- Cyp1a1, Cyp1a2, Cyp1b1 (PMID 10910964)
- Slc16a3, Slc2a3 (PMID 23538319)
- Gfap (PMID 22954530)

2,4-Dichlorophenoxyacetic Acid results in decreased expression of protein:
- Ldha, Pfkm, Slc2a3 (PMID 23538319)
- Cldn1, Tjp1 (PMID 28699141)
- Cnp, Mbp (PMID 18460445)
- Becn1 (PMID 34464015)
- Dbh (PMID 16931444)

2,4-Dichlorophenoxyacetic Acid results in decreased expression of mRNA:
- Ldha, Pfkm, Slc16a3, Slc2a3 (PMID 23538319)
- Cldn1, Ocln, Tjp1 (PMID 28699141)
- Map1lc3b (PMID 34464015)

2,4-Dichlorophenoxyacetic Acid results in increased cleavage of protein:
- Casp7, Casp9, Parp1 (PMID 39921193)

2,4-Dichlorophenoxyacetic Acid results in increased phosphorylation of protein:
- Mapk1, Mapk3, Mapk8 (PMID 39921193)

2,4-Dichlorophenoxyacetic Acid results in increased expression of protein modified form:
- Casp3, Casp8 (PMID 36214342)

2,4-Dichlorophenoxyacetic Acid results in decreased secretion of protein:
- Oxt, Prl (PMID 20122984)

2,4-Dichlorophenoxyacetic Acid results in decreased cleavage of protein:
- Casp1 (PMID 34464015)

Interactions in context:
- lycium barbarum polysaccharide inhibits the reaction [2,4-Dichlorophenoxyacetic Acid results in decreased expression of BECN1 protein] (PMID 34464015)
- lycium barbarum polysaccharide inhibits the reaction [2,4-Dichlorophenoxyacetic Acid results in increased cleavage of CASP1 protein] (PMID 34464015)
- [2,4-dichlorophenoxyacetic acid isooctyl ester results in increased abundance of 2,4-Dichlorophenoxyacetic Acid] promotes the reaction [Ethanol results in increased expression of CASP3 mRNA] (PMID 36085217)
- [2,4-dichlorophenoxyacetic acid isooctyl ester results in increased abundance of 2,4-Dichlorophenoxyacetic Acid] which results in increased expression of CASP3 mRNA (PMID 36085217)
- 2,4-Dichlorophenoxyacetic Acid results in increased activity of and results in increased cleavage of CASP3 protein (PMID 39921193)
- Acetylcysteine inhibits the reaction [2,4-Dichlorophenoxyacetic Acid results in increased activity of and results in increased cleavage of CASP3 protein] (PMID 39921193)
- benzoylcarbonyl-aspartyl-glutamyl-valyl-aspartyl-fluoromethyl ketone inhibits the reaction [2,4-Dichlorophenoxyacetic Acid results in increased activity of and results in increased cleavage of CASP3 protein] (PMID 39921193)
- dorsomorphin inhibits the reaction [2,4-Dichlorophenoxyacetic Acid results in increased activity of and results in increased cleavage of CASP3 protein] (PMID 39921193)
- Ethanol promotes the reaction [[2,4-dichlorophenoxyacetic acid isooctyl ester results in increased abundance of 2,4-Dichlorophenoxyacetic Acid] which results in increased expression of CASP3 mRNA] (PMID 36085217)
- lycium barbarum polysaccharide inhibits the reaction [2,4-Dichlorophenoxyacetic Acid results in increased expression of CASP3 protein] (PMID 36214342)
- lycium barbarum polysaccharide inhibits the reaction [2,4-Dichlorophenoxyacetic Acid results in increased expression of CASP3 protein modified form] (PMID 36214342)
- PRKAA1 protein affects the reaction [2,4-Dichlorophenoxyacetic Acid results in increased activity of CASP3 protein] (PMID 39921193)
- Acetylcysteine inhibits the reaction [2,4-Dichlorophenoxyacetic Acid results in increased cleavage of CASP7 protein] (PMID 39921193)
- dorsomorphin inhibits the reaction [2,4-Dichlorophenoxyacetic Acid results in increased cleavage of CASP7 protein] (PMID 39921193)
- PRKAA1 protein affects the reaction [2,4-Dichlorophenoxyacetic Acid results in increased activity of CASP7 protein] (PMID 39921193)
- [2,4-dichlorophenoxyacetic acid isooctyl ester results in increased abundance of 2,4-Dichlorophenoxyacetic Acid] affects the reaction [Ethanol results in increased expression of CASP8 mRNA] (PMID 36085217)
- [2,4-dichlorophenoxyacetic acid isooctyl ester results in increased abundance of 2,4-Dichlorophenoxyacetic Acid] which results in increased expression of CASP8 mRNA (PMID 36085217)
- Ethanol affects the reaction [[2,4-dichlorophenoxyacetic acid isooctyl ester results in increased abundance of 2,4-Dichlorophenoxyacetic Acid] which results in increased expression of CASP8 mRNA] (PMID 36085217)
- lycium barbarum polysaccharide inhibits the reaction [2,4-Dichlorophenoxyacetic Acid results in increased expression of CASP8 protein] (PMID 36214342)
- lycium barbarum polysaccharide inhibits the reaction [2,4-Dichlorophenoxyacetic Acid results in increased expression of CASP8 protein modified form] (PMID 36214342)
- [2,4-dichlorophenoxyacetic acid isooctyl ester results in increased abundance of 2,4-Dichlorophenoxyacetic Acid] promotes the reaction [Ethanol results in increased expression of CASP9 mRNA] (PMID 36085217)
- [2,4-dichlorophenoxyacetic acid isooctyl ester results in increased abundance of 2,4-Dichlorophenoxyacetic Acid] which results in increased expression of CASP9 mRNA (PMID 36085217)
- Ethanol promotes the reaction [[2,4-dichlorophenoxyacetic acid isooctyl ester results in increased abundance of 2,4-Dichlorophenoxyacetic Acid] which results in increased expression of CASP9 mRNA] (PMID 36085217)
- [2,4-dichlorophenoxyacetic acid isooctyl ester results in increased abundance of 2,4-Dichlorophenoxyacetic Acid] promotes the reaction [Ethanol results in decreased activity of CAT protein] (PMID 36085217)
- [2,4-dichlorophenoxyacetic acid isooctyl ester results in increased abundance of 2,4-Dichlorophenoxyacetic Acid] which results in decreased activity of CAT protein (PMID 36085217)
- Ethanol promotes the reaction [[2,4-dichlorophenoxyacetic acid isooctyl ester results in increased abundance of 2,4-Dichlorophenoxyacetic Acid] which results in decreased activity of CAT protein] (PMID 36085217)
- [2,4-dichlorophenoxyacetic acid isooctyl ester results in increased abundance of 2,4-Dichlorophenoxyacetic Acid] affects the reaction [Ethanol results in increased expression of CCL2 mRNA] (PMID 36085217)
- [2,4-dichlorophenoxyacetic acid isooctyl ester results in increased abundance of 2,4-Dichlorophenoxyacetic Acid] which results in increased expression of CCL2 mRNA (PMID 36085217)
- Ethanol promotes the reaction [[2,4-dichlorophenoxyacetic acid isooctyl ester results in increased abundance of 2,4-Dichlorophenoxyacetic Acid] which results in increased expression of CCL2 mRNA] (PMID 36085217)
- [2,4-dichlorophenoxyacetic acid isooctyl ester results in increased abundance of 2,4-Dichlorophenoxyacetic Acid] promotes the reaction [Ethanol results in increased expression of CYP2E1 mRNA] (PMID 36085217)
- [2,4-dichlorophenoxyacetic acid isooctyl ester results in increased abundance of 2,4-Dichlorophenoxyacetic Acid] which results in increased expression of CYP2E1 mRNA (PMID 36085217)
- Ethanol promotes the reaction [[2,4-dichlorophenoxyacetic acid isooctyl ester results in increased abundance of 2,4-Dichlorophenoxyacetic Acid] which results in increased expression of CYP2E1 mRNA] (PMID 36085217)
- lycium barbarum polysaccharide inhibits the reaction [2,4-Dichlorophenoxyacetic Acid results in increased expression of FADD protein] (PMID 36214342)
- lycium barbarum polysaccharide inhibits the reaction [2,4-Dichlorophenoxyacetic Acid results in increased expression of FAS protein] (PMID 36214342)
- lycium barbarum polysaccharide inhibits the reaction [2,4-Dichlorophenoxyacetic Acid results in increased expression of FASLG protein] (PMID 36214342)
- [2,4-dichlorophenoxyacetic acid isooctyl ester results in increased abundance of 2,4-Dichlorophenoxyacetic Acid] promotes the reaction [Ethanol results in increased expression of GPT protein] (PMID 36085217)
- [2,4-dichlorophenoxyacetic acid isooctyl ester results in increased abundance of 2,4-Dichlorophenoxyacetic Acid] which results in increased expression of GPT protein (PMID 36085217)
- Ethanol promotes the reaction [[2,4-dichlorophenoxyacetic acid isooctyl ester results in increased abundance of 2,4-Dichlorophenoxyacetic Acid] which results in increased expression of GPT protein] (PMID 36085217)
- lycium barbarum polysaccharide inhibits the reaction [2,4-Dichlorophenoxyacetic Acid results in increased expression of IL18 mRNA] (PMID 34464015)
- lycium barbarum polysaccharide inhibits the reaction [2,4-Dichlorophenoxyacetic Acid results in increased expression of IL18 protein] (PMID 34464015)
- lycium barbarum polysaccharide inhibits the reaction [2,4-Dichlorophenoxyacetic Acid results in increased expression of IL1B mRNA] (PMID 34464015)
- lycium barbarum polysaccharide inhibits the reaction [2,4-Dichlorophenoxyacetic Acid results in increased expression of IL1B protein] (PMID 34464015)
- 2,4-Dichlorophenoxyacetic Acid inhibits the reaction [Glucose results in increased secretion of INS1 protein] (PMID 39921193)
- lycium barbarum polysaccharide inhibits the reaction [2,4-Dichlorophenoxyacetic Acid results in decreased expression of MAP1LC3B mRNA] (PMID 34464015)
- lycium barbarum polysaccharide inhibits the reaction [2,4-Dichlorophenoxyacetic Acid results in increased expression of NLRP3 mRNA] (PMID 34464015)
- lycium barbarum polysaccharide inhibits the reaction [2,4-Dichlorophenoxyacetic Acid results in increased expression of NLRP3 protein] (PMID 34464015)
- [2,4-dichlorophenoxyacetic acid isooctyl ester results in increased abundance of 2,4-Dichlorophenoxyacetic Acid] promotes the reaction [Ethanol results in increased expression of PARP1 mRNA] (PMID 36085217)
- [2,4-dichlorophenoxyacetic acid isooctyl ester results in increased abundance of 2,4-Dichlorophenoxyacetic Acid] which results in increased expression of PARP1 mRNA (PMID 36085217)
- Ethanol promotes the reaction [[2,4-dichlorophenoxyacetic acid isooctyl ester results in increased abundance of 2,4-Dichlorophenoxyacetic Acid] which results in increased expression of PARP1 mRNA] (PMID 36085217)
- [2,4-dichlorophenoxyacetic acid isooctyl ester results in increased abundance of 2,4-Dichlorophenoxyacetic Acid] promotes the reaction [Ethanol results in increased expression of PTGS2 mRNA] (PMID 36085217)
- [2,4-dichlorophenoxyacetic acid isooctyl ester results in increased abundance of 2,4-Dichlorophenoxyacetic Acid] which results in increased expression of PTGS2 mRNA (PMID 36085217)
- Ethanol promotes the reaction [[2,4-dichlorophenoxyacetic acid isooctyl ester results in increased abundance of 2,4-Dichlorophenoxyacetic Acid] which results in increased expression of PTGS2 mRNA] (PMID 36085217)
- lycium barbarum polysaccharide inhibits the reaction [2,4-Dichlorophenoxyacetic Acid results in increased expression of PYCARD protein] (PMID 34464015)
- [2,4-dichlorophenoxyacetic acid isooctyl ester results in increased abundance of 2,4-Dichlorophenoxyacetic Acid] promotes the reaction [Ethanol results in increased expression of RELA mRNA] (PMID 36085217)
- [2,4-dichlorophenoxyacetic acid isooctyl ester results in increased abundance of 2,4-Dichlorophenoxyacetic Acid] which results in increased expression of RELA mRNA (PMID 36085217)
- Ethanol promotes the reaction [[2,4-dichlorophenoxyacetic acid isooctyl ester results in increased abundance of 2,4-Dichlorophenoxyacetic Acid] which results in increased expression of RELA mRNA] (PMID 36085217)
- SLC22A6 protein results in increased uptake of 2,4-Dichlorophenoxyacetic Acid (PMID 16857889)
- lycium barbarum polysaccharide inhibits the reaction [2,4-Dichlorophenoxyacetic Acid results in increased expression of SQSTM1 mRNA] (PMID 34464015)
- lycium barbarum polysaccharide inhibits the reaction [2,4-Dichlorophenoxyacetic Acid results in increased expression of SQSTM1 protein] (PMID 34464015)
- [2,4-dichlorophenoxyacetic acid isooctyl ester results in increased abundance of 2,4-Dichlorophenoxyacetic Acid] affects the reaction [Ethanol results in increased expression of TGFB1 mRNA] (PMID 36085217)
- [2,4-dichlorophenoxyacetic acid isooctyl ester results in increased abundance of 2,4-Dichlorophenoxyacetic Acid] which results in increased expression of TGFB1 mRNA (PMID 36085217)
- Ethanol affects the reaction [[2,4-dichlorophenoxyacetic acid isooctyl ester results in increased abundance of 2,4-Dichlorophenoxyacetic Acid] which results in increased expression of TGFB1 mRNA] (PMID 36085217)
- [2,4-dichlorophenoxyacetic acid isooctyl ester results in increased abundance of 2,4-Dichlorophenoxyacetic Acid] promotes the reaction [Ethanol results in increased expression of TNF mRNA] (PMID 36085217)
- [2,4-dichlorophenoxyacetic acid isooctyl ester results in increased abundance of 2,4-Dichlorophenoxyacetic Acid] which results in increased expression of TNF mRNA (PMID 36085217)
- Ethanol promotes the reaction [[2,4-dichlorophenoxyacetic acid isooctyl ester results in increased abundance of 2,4-Dichlorophenoxyacetic Acid] which results in increased expression of TNF mRNA] (PMID 36085217)
- lycium barbarum polysaccharide inhibits the reaction [2,4-Dichlorophenoxyacetic Acid results in increased expression of TNF protein] (PMID 34464015)
- [2,4-dichlorophenoxyacetic acid isooctyl ester results in increased abundance of 2,4-Dichlorophenoxyacetic Acid] promotes the reaction [Ethanol results in increased expression of TP53 mRNA] (PMID 36085217)
- [2,4-dichlorophenoxyacetic acid isooctyl ester results in increased abundance of 2,4-Dichlorophenoxyacetic Acid] which results in increased expression of TP53 mRNA (PMID 36085217)
- Ethanol promotes the reaction [[2,4-dichlorophenoxyacetic acid isooctyl ester results in increased abundance of 2,4-Dichlorophenoxyacetic Acid] which results in increased expression of TP53 mRNA] (PMID 36085217)

Effects on cell and tissue processes:
- 2,4-Dichlorophenoxyacetic Acid results in increased apoptotic chromosome condensation, in CA3 Region, Hippocampal, Neurons (PMID 34464015)
- lycium barbarum polysaccharide inhibits the reaction [2,4-Dichlorophenoxyacetic Acid results in increased apoptotic chromosome condensation], in CA3 Region, Hippocampal, Neurons (PMID 34464015)
- 2,4-Dichlorophenoxyacetic Acid results in increased apoptotic nuclear changes, in Sciatic Nerve, Satellite Cells, Perineuronal (PMID 28699141)
- 2,4-Dichlorophenoxyacetic Acid results in increased apoptotic process, in Insulin-Secreting Cells, Cell Line, Tumor (PMID 39921193)
- 2,4-Dichlorophenoxyacetic Acid results in decreased cellular metabolic process, in Insulin-Secreting Cells, Cell Line, Tumor (PMID 39921193)
- [2,4-dichlorophenoxyacetic acid isooctyl ester results in increased abundance of 2,4-Dichlorophenoxyacetic Acid] promotes the reaction [Ethanol results in increased DNA catabolic process, endonucleolytic], in Blood (PMID 36085217)
- [2,4-dichlorophenoxyacetic acid isooctyl ester results in increased abundance of 2,4-Dichlorophenoxyacetic Acid] which results in increased DNA catabolic process, endonucleolytic, in Blood (PMID 36085217)
- Ethanol promotes the reaction [[2,4-dichlorophenoxyacetic acid isooctyl ester results in increased abundance of 2,4-Dichlorophenoxyacetic Acid] which results in increased DNA catabolic process, endonucleolytic], in Blood (PMID 36085217)
- [2,4-dichlorophenoxyacetic acid isooctyl ester results in increased abundance of 2,4-Dichlorophenoxyacetic Acid] promotes the reaction [[Ethanol affects glutathione metabolic process] which results in decreased abundance of Glutathione], in Blood (PMID 36085217)
- [2,4-dichlorophenoxyacetic acid isooctyl ester results in increased abundance of 2,4-Dichlorophenoxyacetic Acid] promotes the reaction [[Ethanol affects glutathione metabolic process] which results in decreased abundance of Glutathione], in Liver (PMID 36085217)
- [2,4-dichlorophenoxyacetic acid isooctyl ester results in increased abundance of 2,4-Dichlorophenoxyacetic Acid] promotes the reaction [[Ethanol affects glutathione metabolic process] which results in decreased abundance of Glutathione], in Kidney (PMID 36085217)
- [2,4-dichlorophenoxyacetic acid isooctyl ester results in increased abundance of 2,4-Dichlorophenoxyacetic Acid] promotes the reaction [[Ethanol affects glutathione metabolic process] which results in decreased abundance of Glutathione], in Heart (PMID 36085217)
- [2,4-dichlorophenoxyacetic acid isooctyl ester results in increased abundance of 2,4-Dichlorophenoxyacetic Acid] promotes the reaction [[Ethanol affects glutathione metabolic process] which results in decreased abundance of Glutathione], in Brain (PMID 36085217)
- [2,4-dichlorophenoxyacetic acid isooctyl ester results in increased abundance of 2,4-Dichlorophenoxyacetic Acid] promotes the reaction [[Ethanol affects glutathione metabolic process] which results in decreased abundance of Glutathione], in Lung (PMID 36085217)
- [2,4-dichlorophenoxyacetic acid isooctyl ester results in increased abundance of 2,4-Dichlorophenoxyacetic Acid] promotes the reaction [[Ethanol affects glutathione metabolic process] which results in decreased abundance of Glutathione], in Testis (PMID 36085217)
- [2,4-dichlorophenoxyacetic acid isooctyl ester results in increased abundance of 2,4-Dichlorophenoxyacetic Acid] which affects glutathione metabolic process, in Blood (PMID 36085217)
- [2,4-dichlorophenoxyacetic acid isooctyl ester results in increased abundance of 2,4-Dichlorophenoxyacetic Acid] which affects glutathione metabolic process, in Liver (PMID 36085217)
- [2,4-dichlorophenoxyacetic acid isooctyl ester results in increased abundance of 2,4-Dichlorophenoxyacetic Acid] which affects glutathione metabolic process, in Kidney (PMID 36085217)
- [2,4-dichlorophenoxyacetic acid isooctyl ester results in increased abundance of 2,4-Dichlorophenoxyacetic Acid] which affects glutathione metabolic process, in Heart (PMID 36085217)
- [2,4-dichlorophenoxyacetic acid isooctyl ester results in increased abundance of 2,4-Dichlorophenoxyacetic Acid] which affects glutathione metabolic process, in Brain (PMID 36085217)
- [2,4-dichlorophenoxyacetic acid isooctyl ester results in increased abundance of 2,4-Dichlorophenoxyacetic Acid] which affects glutathione metabolic process, in Lung (PMID 36085217)
- [2,4-dichlorophenoxyacetic acid isooctyl ester results in increased abundance of 2,4-Dichlorophenoxyacetic Acid] which affects glutathione metabolic process, in Testis (PMID 36085217)
- [[2,4-dichlorophenoxyacetic acid isooctyl ester results in increased abundance of 2,4-Dichlorophenoxyacetic Acid] which affects glutathione metabolic process] which results in decreased abundance of Glutathione, in Blood (PMID 36085217)
- [[2,4-dichlorophenoxyacetic acid isooctyl ester results in increased abundance of 2,4-Dichlorophenoxyacetic Acid] which affects glutathione metabolic process] which results in decreased abundance of Glutathione, in Liver (PMID 36085217)
- [[2,4-dichlorophenoxyacetic acid isooctyl ester results in increased abundance of 2,4-Dichlorophenoxyacetic Acid] which affects glutathione metabolic process] which results in decreased abundance of Glutathione, in Kidney (PMID 36085217)
- [[2,4-dichlorophenoxyacetic acid isooctyl ester results in increased abundance of 2,4-Dichlorophenoxyacetic Acid] which affects glutathione metabolic process] which results in decreased abundance of Glutathione, in Heart (PMID 36085217)
- [[2,4-dichlorophenoxyacetic acid isooctyl ester results in increased abundance of 2,4-Dichlorophenoxyacetic Acid] which affects glutathione metabolic process] which results in decreased abundance of Glutathione, in Brain (PMID 36085217)
- [[2,4-dichlorophenoxyacetic acid isooctyl ester results in increased abundance of 2,4-Dichlorophenoxyacetic Acid] which affects glutathione metabolic process] which results in decreased abundance of Glutathione, in Lung (PMID 36085217)
- [[2,4-dichlorophenoxyacetic acid isooctyl ester results in increased abundance of 2,4-Dichlorophenoxyacetic Acid] which affects glutathione metabolic process] which results in decreased abundance of Glutathione, in Testis (PMID 36085217)
